EC 1.6.99.3, NADH dehydrogenase (SABIO-RK enzyme)
Other names: NADH:acceptor oxidoreductase; cytochrome c reductase; type 1 dehydrogenase; beta-NADH dehydrogenase dinucleotide; diaphorase; dihydrocodehydrogenase I dehydrogenase; dihydronicotinamide adenine dinucleotide dehydrogenase; diphosphopyridine diaphorase; DPNH diaphorase; NADH diaphorase; NADH hydrogenase; NADH oxidoreductase; NADH-menadione oxidoreductase; reduced diphosphopyridine nucleotide diaphorase; NADH:cytochrome c oxidoreductase; NADH2 dehydrogenase; NADH:(acceptor) oxidoreductase
Class: Oxidoreductases > Acting on NADH or NADPH > With other acceptors

Reactions measured:
- NADH + H+ + Acceptor <-> NAD+ + Reduced acceptor
- 2 NADH + 2 H+ + O2 <-> 2 NAD+ + 2 H2O
- NAD+ + Ubiquinol <-> NADH + H+ + Ubiquinone
- NADH + H+ + 2,6-Dichloroindophenol <-> NAD+ + Reduced 2,6-dichlorophenolindophenol
- NADH + H+ + Cytochrome b5 <-> NAD+ + Reduced cytochrome b5
- NADH + H+ + Cytochrome c <-> NAD+ + Reduced cytochrome c
- NADH + 2 Hexacyanoferrate(III) <-> NAD+ + H+ + 2 Hexacyanoferrate(II)
- NADH + H+ + O2 <-> NAD+ + H2O2
- NADH + H+ + 2 Ferricytochrome c <-> NAD+ + 2 Ferrocytochrome c